MNXR175443: flavonoid 3'-hydroxylase

Reaction: flavonoid (MNXM11588) + O2 (MNXM735438) + NADPH (MNXM738702) = 3prime-Hydroxy-Flavonoids (MNXM484606) + NADP(+) (MNXM5) + H2O (WATER)
Not balanced or not checked.
EC numbers: 1.14.13.21 (Transferred entry: 1.14.14.82)

The same reaction in each source database:
- ModelSEED rxn19707 (flavonoid 3'-hydroxylase; FLAVONOID-3-MONOOXYGENASE-RXN.c; Flavonoid 3'-hydroxylase; NADPH:flavonoid-3'-hydroxylase; flavonoid 3'-monooxygenase; flavonoid 3-hydroxylase (erroneous); flavonoid 3-monooxygenase (erroneous); flavonoid,NADPH:oxygen oxidoreductase (3'-hydroxylating)): NADPH + O2 + H+ + Flavonoids = H2O + NADP + 3prime-Hydroxy-Flavonoids
- ModelSEED rxn37679 (Flavonoid 3'-hydroxylase; FLAVONOID-3-MONOOXYGENASE-RXN.r; NADPH:flavonoid-3'-hydroxylase; flavonoid 3'-hydroxylase; flavonoid 3'-monooxygenase; flavonoid 3-hydroxylase (erroneous); flavonoid 3-monooxygenase (erroneous); flavonoid,NADPH:oxygen oxidoreductase (3'-hydroxylating)): NADPH + O2 + H+ + Flavonoids = H2O + NADP + 3prime-Hydroxy-Flavonoids
